MNXR205245: reaction in the MetaNetX namespace

Reaction: 12-hydroxyeicosatetraenoate + O2 = 11,12-Dihydroxy-5(E),7(E),9(E),14(Z)-Eicosatetraenoate + H2O
Not balanced or not checked.
Compounds:
- 12-hydroxyeicosatetraenoate (MNXM1368130; biggM:CE0347), C20H31O3, charge -1, SMILES CCCCC/C=C\CC(O)/C=C\C=C/C/C=C/CCCC(=O)[O-]
- O2 (MNXM735438; chebi:15379), O2, charge 0, SMILES O=O
- 11,12-Dihydroxy-5(E),7(E),9(E),14(Z)-Eicosatetraenoate (MNXM1560325; vmhM:CE2449), C20H31O4, charge -1, SMILES CCCCC/C=C/CC(O)C(O)/C=C/C=C/C=C/CCCC(=O)[O-]
- H2O (WATER; mnx:WATER), H2O, charge 0, SMILES [H]O[H]

The same reaction in each source database:
- VMH HMR_1073: O2 + 2 h + 12-hydroxyeicosatetraenoate => Water + 11,12-Dihydroxy-5(E),7(E),9(E),14(Z)-Eicosatetraenoate
